Summary of the hypothesis
Role of a Redox-Based Methylation Switch in mRNA Life Cycle (Pre- and Post-Transcriptional Maturation) and Protein Turnover: Implications in Neurological Disorders. Malav S. Trivedi, et al. Front Neurosci. 2012;6:92. PMC3382963, F1

Summary of the hypothesis. (A) The relationship between the methionine cycle of methylation and the transulfuration pathway which converts HCY to cysteine. In brain, glial cells are a primary source of released GSH, which is hydrolyzed to cysteine in the extracellular space. (Raps et al., ; Hirrlinger et al., ) The intracellular availability of cysteine is rate-limiting for GSH synthesis, and the GSH/GSSG-based redox status is regulated through a combination of cysteine uptake and transsulfuration of HCY. Redox status regulates the SAM/SAH level via its influence on methionine synthase. More than 200 methylation reactions are dependent on SAM levels; Key steps in mRNA processing are regulated via SAM-dependent methylation. Levels of intracellular methionine affect protein synthesis, since it is the required amino acid for initiation of translation. (B) An example of a methyltransferase being regulated by redox status which affects neuronal plasticity. PRMT is a SAM-dependent methyltransferase which methylates the RGG domain of FMRP (a RNABP). FMRP is involved in regulation of about 400 different mRNA transcripts, including NLGN3 (neuroligin-3), PSD-95 (post synaptic density protein-95) and the AMPA-type glutamate receptor. Thus redox status, acting via methylation reactions, can control synaptic strength between neurons, thereby providing a potential molecular mechanism for Hebbian learning and memory formation.
